Organism: Polaromonas sp. JS666
Source: RegPrecise 3
Regulator type: Transcription factor
Regulation mode: repressor
Size: 2 genes in 1 operons
Method: comparative genomics reconstruction; positions are relative to the first gene's start codon

Regulated operons:
Operon nrdA-nrdB
  Sites: ACACTACAGGTAGTGG at -215 (score 5.5); ACCCTAGGTATAGTGT at -183 (score 5.2)
  nrdA (Bpro_1107): Ribonucleotide reductase of class Ia (aerobic), alpha subunit (EC 1.17.4.1)
  nrdB (Bpro_1106): Ribonucleotide reductase of class Ia (aerobic), beta subunit (EC 1.17.4.1)

Regulon: NrdR regulon
Biological process: Deoxyribonucleotide biosynthesis
Effector: Deoxyribonucleotides
Regulator family: NrdR
Regulator locus tag: Bpro_2875
Regulog: NrdR - Comamonadaceae
